Organism: Homo sapiens

Complexes listed under this subunit:
1. Inhibin_ligand_B: [this subunit], INHBB [CellChatDB, CellPhoneDB]

Subunit: INHA